Pathway figure: Odorant-driven LTCA requires Notch trans-synaptic signaling
Paper: Developmental experience-dependent plasticity in the first synapse of the Drosophila olfactory circuit. Randall M. Golovin, et al. J Neurophysiol. 2016 Dec 1;116(6):2730-2738. PMC5133311, F3
Automatic matches of the figure's words to Drosophila melanogaster gene names (unchecked): pn, Dab, Abl, Abi, Or82a, ChAT

Caption: Odorant-driven LTCA requires Notch trans-synaptic signaling. 1) The odorant geranyl acetate activates the Or82a class of olfactory sensory neurons (OSNs), which synapse onto projections neurons (PNs) of the VA6 glomerulus. Activation of the OSNs leads to a noncanonical Notch signaling pathway involving interaction between Notch and the Abl-activated Disabled (Dab) that increases OSN volume. 2) Delta displayed on the PN membrane binds to Notch receptors on the OSN to activate a canonical Notch signaling pathway, with consequent intracellular Notch cleavage and translocation of the Notch intracellular domain (NICD) to the nucleus. Delta-Notch signaling increases the number of nicotinic acetylcholine receptors (nAChRs) on the PN, increases the amount of acetylcholine synthesis in the OSN, and restricts the increase in VA6 glomerulus volume. 3) Overall, the result of developmental exposure to chronic geranyl acetate odorant during the early-use critical period is to enhance the olfactory PN output and to increase the VA6 glomerulus volume. These changes cause persistent modification of olfactory behavior.
